A KEGG ortholog group

[Functional classification]
- KEGG Orthology (KO) > Not Included in Pathway or Brite > Unclassified: metabolism > Enzymes with EC numbers

Name of this ortholog: presqualene diphosphate phosphatase
KEGG ortholog K22904
Symbol: PLPP6
EC: 3.1.3.-

[Genes in model organisms]
- Homo sapiens (human): PLPP6
- Mus musculus (house mouse): Plpp6
- Drosophila melanogaster (fruit fly): CG31717
- Arabidopsis thaliana (thale cress): LPPbeta
- Rattus norvegicus (rat): Plpp6
- Danio rerio (zebrafish): plpp6
- Oryza sativa japonica (Japanese rice): 4330225

[References]
- Fukunaga K et al. Identification and functional characterization of a presqualene diphosphate phosphatase. J Biol Chem 281:9490-7 (2006) doi:10.1074/jbc.M512970200
